Regulon: GltC regulon
Organism: Bacillus subtilis 168
Source: DBTBS 4.1
Positions: relative to the transcription start
Like many members of LysR family, GltC is encoded just upstream of and in the opposite orientation to its target genes (gltAB); it negatively autoregulates itself. The binding site for the autoregulation is the same with the box I of gltA (-71:-57) in its genome position. Box II of gltA overlaps with its -35 region. cf. GltR
Regulator gene: transcriptional regulator (LysR family) (GltC-glutamate)
Factor type: LysR
Consensus sequence: ATCTCANNNTGAGAT, ATCTAANNNATATAT

Activated targets (1):
Operon gltAB
  - gltA, glutamate synthase (large subunit, NADP-dependent): SigA promoter, site GTTTGTCTCACATCCATCTATCTCATTTTGAGATTCTTTTGATCTAAATTATATATTGTTTATATCGTTTTGAAAACCTACAATGATTATAGAGTTGTTAGATTTTATGA at -90:+20, Belitsky BR, et al. (1995): SDM DP; Piccossi S, et al. (2007): FP; Commichau FM, et al. (2007): RG, in vivo protein interaction assay; Bohannon DE, et al. (1989): S1

Repressed targets (1):
- gltC, transcriptional regulator (LysR family) (GltC-glutamate): SigA promoter, site ATCTCAAAATGAGAT at +5:+19, Belitsky BR, et al. (1995): SDM DP; Bohannon DE, et al. (1989): S1
